Relations of Homo sapiens ATP5F1AP1 in Comparative Toxicogenomics Database, through Pathway Commons

ATP5F1AP1 is affected by N-methyl-4-phenylpyridinium [PMID 24810058].